MNXR106547: 2-oxoglutarate:glyoxylate succinaldehydetransferase (decarboxylating)

Reaction: 2-oxoglutarate + H(+) + glyoxylate = CO2 + 2-hydroxy-3-oxoadipate
Mass and charge balanced.
Compounds:
- 2-oxoglutarate (MNXM1368744; chebi:16810), C5H4O5, charge -2, SMILES O=C([O-])CCC(=O)C(=O)[O-]
- H(+) (MNXM1; mnx:PROTON), H, charge 1, SMILES [H+]
- glyoxylate (MNXM69; chebi:36655), C2HO3, charge -1, SMILES O=CC(=O)[O-]
- CO2 (MNXM13; chebi:16526), CO2, charge 0, SMILES O=C=O
- 2-hydroxy-3-oxoadipate (MNXM3811; chebi:57712), C6H6O6, charge -2, SMILES O=C([O-])CCC(=O)C(O)C(=O)[O-]
EC numbers: 2.2.1.5 (2-hydroxy-3-oxoadipate synthase)

The same reaction in each source database:
- KEGG R00474 (2-oxoglutarate:glyoxylate succinaldehydetransferase (decarboxylating); 2-hydroxy-3-oxoadipate glyoxylate-lyase (carboxylating)): C03217 + CO2 <=> 2-Oxoglutarate + Glyoxylate
- MetaCyc 2-HYDROXY-3-OXOADIPATE-SYNTHASE-RXN: H+ + 2-oxoglutarate + glyoxylate => 2-hydroxy-3-oxoadipate + CO2
- Rhea 14341: glyoxylate + 2-oxoglutarate + H(+) = 2-hydroxy-3-oxoadipate + CO2
- ModelSEED rxn00332 (2-oxoglutarate:glyoxylate succinaldehydetransferase (decarboxylating); 2-Hydroxy-3-oxoadipate glyoxylate-lyase (carboxylating); 2-hydroxy-3-oxoadipate glyoxylate-lyase (carboxylating); 2-hydroxy-3-oxoadipate synthase; R00474; alpha-ketoglutaric-glyoxylic carboligase; oxoglutarate: glyoxylate carboligase): CO2 + 2-Hydroxy-3-oxoadipate = 2-Oxoglutarate + Glyoxalate + H+
